Pathway: glycine biosynthesis
Organism: Salmonella paratyphi A (strain ATCC 9150 / SARB42)

Class: Amino-acid biosynthesis

Sub-pathway: glycine from L-serine
Step 1 of 1: Serine hydroxymethyltransferase, gene glyA (SPA0311), UniProt Q5PII3, EC 2.1.2.1
  (6R)-5,10-methylene-5,6,7,8-tetrahydrofolate + glycine + H2O = (6S)-5,6,7,8-tetrahydrofolate + L-serine [RHEA:15481]
  Cofactors: pyridoxal 5'-phosphate
  Location: Cytoplasm
  Evidence for the pathway: by sequence model
